Complex: RXRalpha-VDR nuclear hormone receptor complex
Organism: Homo sapiens
Complex Portal accession: CPX-631
Also called: NR2B1-NR1I1 complex; RXRalpha-VDR retinoic acid receptor complex
Assembly: Heterodimer

Member of the nuclear receptor family of ligand-regulated transcription factor complexes controlling the expression of numerous genes with a role in cellular differentiation, proliferation and apoptosis. The Vitamin D receptor (VDR) mediates the transcriptional effects of Vitamin D and plays a central role in calcium homeostasis. The 9-cis retinoic acid receptor (retinoid X receptor, RXR) is an important member of the nuclear receptor family because it forms heterodimers with many other receptors, including the all-trans retinoic acid receptor (RAR). Receptors bind to hormone response elements (HREs) via their DNA-binding domains (DBD) and contain a C-terminal ligand-binding domain (LBD) that binds the hormone. Unliganded VDR can occupy its response elements as a homodimer. RXRA-VDR is a non-permissive receptor that cannot be activated by an RXR agonist but only by an agonist of the dominant partner receptor, VDR. Upon binding of ligand, VDR forms a heterodimer with RXRA through their LBDs and binds to Vitamin D response elements. The ligand for RXRA, 9-cis retinoic acid, has the opposite effect of destabilizing the heterodimeric-DNA complex.

Properties: All RXR heterodimers cooperatively bind response elements composed of two hexameric half-sites arranged in a direct repeat configuration with characteristic inter-half-site spacings of 1-5 base-pairs (known as DR1-DR5, respectively), giving the complex specificity for a 12-mer motif. DR motifs are asymmetric and can be read in one direction only. RXR-VDR complexes preferentially bind DR3. RXR and partner NR first dimerize, then bind to the DNA which involves polar functional groups in the minor grooves of DNA, as well as a well-ordered hydration spine associating with the DNA structure. A minor groove compression at the protein-protein junction is also electrostatically favorable.

Gene Ontology: vitamin D response element binding (GO:0070644); calcitriol binding (GO:1902098); positive regulation of vitamin D receptor signaling pathway (GO:0070564); mRNA transcription from RNA polymerase II promoter (GO:0042789); RNA polymerase II transcription factor complex (GO:0090575); positive regulation of bone mineralization (GO:0030501); positive regulation of transcription from RNA polymerase II promoter (GO:0045944); DNA-binding transcription factor activity, RNA polymerase II-specific (GO:0000981)

Components:
VDR (Vitamin D3 receptor, UniProt P11473), 1 copy
RXRA (Retinoic acid receptor RXR-alpha, UniProt P19793), 1 copy

Ligands: calcitriol (1-alpha-25-Dihydroxyvitamin D3) (CHEBI:17823)
Disease: Hypocalcemic vitamin D-resistant rickets (HVDRR) [Orphanet:93160]: autosomal recessive disorder of vitamin D metabolism resulting in severe rickets, hypocalcemia and secondary hyperparathyroidism. Most patients have total alopecia in addition to rickets.
PDB structures: 1ynw
EMDB maps: 1985
Evidence: physical interaction evidence used in manual assertion (ECO:0000353); intact:EBI-7608349
References: PMID 15225774, PMID 27184385, PMID 8164684, PMID 24466413, PMID 20171278, PMID 22179700